Relations of Homo sapiens STON1 in Comparative Toxicogenomics Database, through Pathway Commons
Pathway Commons computed the links between genes from records about chemicals. Many just mean that two genes share a chemical or a treatment in the cited papers.

STON1 has its expression controlled by NOG [PMID 27188386].
STON1 has its state changed by CXCL8 [PMID 25435355, 28238931]; HSPA1A [PMID 25435355, 31730894].
STON1 is affected by 17beta-estradiol [PMID 31614463]; CGP 52608 [PMID 28238834]; FR900359 [PMID 37730182]; aflatoxin B1 [PMID 27153756]; all-trans-retinoic acid [PMID 21934132]; aristolochic acid A [PMID 33212167]; benzo[a]pyrene [PMID 25435355]; bisphenol A [PMID 32156529, 32370801, 36232920]; calcitriol [PMID 26485663]; cisplatin [PMID 21791302]; cytarabine [PMID 21198554]; dorsomorphin [PMID 27188386]; methylmercury chloride [PMID 28001369]; panobinostat [PMID 21791302]; pentanal [PMID 26079696]; phenylmercury acetate [PMID 26272509, 27188386]; propanal [PMID 26079696]; silicon dioxide [PMID 25895662]; sulforaphane [PMID 31838189]; sunitinib [PMID 31533062]; trichostatin A [PMID 24935251, 26272509, 27188386, 28542535]; triclosan [PMID 30510588]; valproic acid [PMID 19101580, 23179753, 24383497, 24935251, 26272509, 27188386 and 1 more]; vanadyl sulfate [PMID 16330358].
STON1 is in a complex with RORA.